MNXR196967: reaction in the MetaNetX namespace

Reaction: S-adenosyl-L-homocysteine + bikaverin = S-adenosyl-L-methionine + norbikaverin
Mass and charge balanced.
Compounds:
- S-adenosyl-L-homocysteine (MNXM1102167; chebi:57856), C14H20N6O5S, charge 0, SMILES NC1=NC=NC2=C1N=CN2[C@@H]1O[C@H](CSCC[C@H]([NH3+])C(=O)[O-])[C@@H](O)[C@H]1O
- bikaverin (MNXM44271; chebi:3096), C20H14O8, charge 0, SMILES COC1=CC(C)=C2C(=O)C3=C(O)C4=C(C(=O)C(OC)=CC4=O)C(O)=C3OC2=C1
- S-adenosyl-L-methionine (MNXM1363767; chebi:59789), C15H23N6O5S, charge 1, SMILES C[S+](CC[C@H]([NH3+])C(=O)[O-])C[C@H]1O[C@@H](N2C=NC3=C2N=CN=C3N)[C@H](O)[C@@H]1O
- norbikaverin (MNXM1368598; metacycM:CPD-18212), C19H11O8, charge -1, SMILES COC1=CC2=C(C(=O)C3=C(O)C4=C(C(=O)C([O-])=CC4=O)C(O)=C3O2)C(C)=C1
EC numbers: 2.1.1

The same reaction in each source database:
- MetaCyc RXN-16888: S-adenosyl-L-methionine + norbikaverin => bikaverin + S-adenosyl-L-homocysteine
